Relations of Homo sapiens GSDMD in Comparative Toxicogenomics Database, through Pathway Commons
Pathway Commons computed the links between genes from records about chemicals. Many just mean that two genes share a chemical or a treatment in the cited papers.

GSDMD changes the state of AKT1 [PMID 34920032]; GSK3B [PMID 34920032]; IL1B [PMID 11728343, 12660148, 15192144, 17641058, 19250700, 20495003 and 6 more].
GSDMD controls expression of IL18 [PMID 34920032]; IL1B [PMID 30977640, 34920032]; NLRP3 [PMID 30378427].
GSDMD has its expression controlled by ATG5 [PMID 33217525]; INS [PMID 34920032]; SIRT1 [PMID 30796460]; TLR4 [PMID 30977640]; XBP1 [PMID 30796460].
GSDMD has its state changed by ABCB1 [PMID 15112361, 34791735]; AGL [PMID 24700805, 35607288]; AHR [PMID 8738555, 35607288]; ALAD [PMID 25963508, 36858639]; CYP1A1 [PMID 15720144]; CYP1B1 [PMID 15720144, 15958554]; DEK [PMID 28558019, 35607288]; ESR1 [PMID 31520823, 35607288]; FAM66C [PMID 34418280, 35607288]; FGF21 [PMID 15902306, 35607288]; G3BP1 [PMID 35607288, 35945655]; HFE [PMID 25963508, 36858639]; HK1 [PMID 37001609]; HNF1B [PMID 32623698, 35607288]; IGF1 [PMID 29330302, 35607288]; INS [PMID 3511099, 7956951, 8725009, 8895337, 9589670, 11162573 and 20 more]; KCND2 [PMID 34418280, 35607288]; LPL [PMID 20628023, 35607288]; MIR200C [PMID 35607288]; MIR23B [PMID 34418280, 35607288]; NAT2 [PMID 35607288]; NFE2L2 [PMID 36858639]; NR0B2 [PMID 22062806, 35607288]; NR1I2 [PMID 24204015, 26616219, 35607288]; NUPR1 [PMID 16822955, 35607288].
GSDMD has its state changed by PKM [PMID 22574221, 35607288]; PON2 [PMID 16185677, 35607288]; PPARA [PMID 20404010, 35607288]; PPARG [PMID 32623698, 35607288]; RBP4 [PMID 31228551, 35607288]; RETN [PMID 14671216, 35607288]; RNASEL [PMID 24651439, 35607288]; SGK2 [PMID 24204015, 35607288]; SLC22A1 [PMID 24947867, 34791735]; SLC2A1 [PMID 21265952, 23615963, 35607288]; SLC30A7 [PMID 35607288]; SLC5A1 [PMID 23927891, 35607288]; SLCO1A2 [PMID 24947867, 34791735]; SLCO1B1 [PMID 24947867, 34791735]; SLCO1B3 [PMID 24947867, 34791735]; SLCO2A1 [PMID 24947867, 34791735]; SLCO2B1 [PMID 24947867, 34791735]; SLCO5A1 [PMID 24947867, 34791735]; TNF [PMID 7956951, 20943792, 35607288]; VDR [PMID 25963508, 36858639]; YWHAZ [PMID 35607288, 35945655].
GSDMD is affected by (-)-epigallocatechin 3-gallate [PMID 35439536]; (S)-ropivacaine [PMID 36858639]; 2-palmitoylglycerol [PMID 37199045]; 4-phenylbutyric acid [PMID 35297523, 36646296]; ATP [PMID 33851234, 34217685, 35962723, 37001609]; Ac-Tyr-Val-Ala-Asp-chloromethylketone [PMID 33217525]; Aflatoxin B2 alpha [PMID 30157460]; CH-223191 [PMID 36646296]; Copper [PMID 20971185]; GW 9662 [PMID 34269108]; Glucose [PMID 34212273, 35607288, 37473909]; N-acetyl-L-cysteine [PMID 30378427, 34791735, 36646296, 37393521]; N-benzyloxycarbonyl-L-leucyl-L-leucyl-L-leucinal [PMID 34920032]; aflatoxin B1 [PMID 27153756]; apocynin [PMID 30378427]; benzo[a]pyrene [PMID 27901495, 30157460]; benzo[a]pyrene diol epoxide I [PMID 35297523]; benzo[e]pyrene [PMID 30157460]; bisphenol A [PMID 19371625, 25181051, 31601247, 33221593, 35439536]; cadmium dichloride [PMID 30796460]; cannabidiol [PMID 34269108]; chloroquine [PMID 34920032]; cisplatin [PMID 27392435]; dexmedetomidine [PMID 36858639]; disulfiram [PMID 33851234].
GSDMD is affected by fulvestrant [PMID 35439536]; graphene oxide [PMID 33973267]; hydroquinone [PMID 36646296]; hydroxysafflor yellow A [PMID 37001609]; ivermectin [PMID 32959892]; lipopolysaccharide [PMID 33851234, 34217685, 34791735, 35962723]; loganin [PMID 37473909]; luteolin [PMID 34217685]; methapyrilene [PMID 30157460]; nickel atom [PMID 25583101]; paclitaxel [PMID 31993881]; patulin [PMID 33217525]; quercetin [PMID 34791735]; sodium arsenite [PMID 34032870, 34920032]; sorafenib [PMID 33271325]; temozolomide [PMID 31758290]; tetrachloro-1,4-benzoquinone [PMID 30378427]; thapsigargin [PMID 30796460]; valproic acid [PMID 17963808, 25979313, 29154799, 29501571]; zearalenone [PMID 19371625]; zinc protoporphyrin [PMID 36858639].
GSDMD is in a complex with SQSTM1.